Ptchd1 (MGI:MGI:2685233)
Organism: Mus musculus
Type: Gene Ontology causal activity model

Annotated activities:
- Ptchd1 acts causally upstream of or within excitatory chemical synaptic transmission (occurs in dentate gyrus granule cell layer) [mutant phenotype: PMID 29118110]
- Ptchd1 acts causally upstream of or within long-term memory [mutant phenotype: PMID 29118110]
- Ptchd1 acts causally upstream of or within inhibitory chemical synaptic transmission (occurs in dentate gyrus granule cell layer) [mutant phenotype: PMID 29118110]
- Ptchd1 acts causally upstream of or within short-term memory [mutant phenotype: PMID 29118110]
- Ptchd1 has protein binding; input Vps35 [physical interaction: PMID 29118110]
- Ptchd1 has protein binding; input Dlg4 [physical interaction: PMID 29118110]
Other statements:
- Ptchd1 (located in synapse) [direct assay: PMID 29118110]